Text mining of the figure suggests these Homo sapiens genes: IGF1, IGF1R, EGFR, MTOR
Text mining of the figure suggests these Mus musculus genes: Egfr, ras, Mtor, Hif1a

Caption: Insulin receptor (IR) and IGF-1 receptor (IGF-1R) can either homo- or heterodimerize to activate their TK domains; this stimulates downstream RAS/RAF/MEK/ERK and RAS/PI3K/AKT/mTOR signal transduction pathways, which induce survival, proliferation, angiogenesis and ribosomal synthesis of several proteins, including hypoxia-induced factor 1α (HIF-1α). PI3K, RAS and HIF-1α promote crucial metabolic modifications in neoplastic cells, including glucose uptake and aerobic glycolysis, as well as de novo synthesis of fatty acids. Since RAS/RAF/MEK/ERK and RAS/PI3K/AKT/mTOR cascades can also be activated by other membrane receptors, including EGFR and HER2, combining inhibition of IGF-1/IGF-1R pathway with targeting of other TK receptors or their downstream mediators (e.g. mTOR) could synergistically inhibit cancer cell proliferation and survival.Abbreviations. EGFR: epidermal growth factor receptor; HER2: human epidermal growth factor receptor 2; HIF1-α: hypoxia-induced factor 1-α; IGF-1: insulin-like growth factor 1; IGFBPs: IGF-1 binding proteins; IGF-1R: IGF-1 receptor; IR: insulin receptor; mTOR: mammalian target of rapamycin; PI3K: phosphoinositide 3-kinase; S6K: S6 kinase.
Paper: Targeting cancer metabolism: dietary and pharmacological interventions. Claudio Vernieri, et al. Cancer Discov. ;6(12):1315-1333. PMC5140697, F2
Pathway figure: Targeting cancer metabolism: dietary and pharmacological interventions
